Relations of Homo sapiens TNIK in Comparative Toxicogenomics Database, through Pathway Commons
Pathway Commons computed the links between genes from records about chemicals. Many just mean that two genes share a chemical or a treatment in the cited papers.

TNIK has its expression controlled by ESR2 [PMID 19059307]; NOG [PMID 27188386]; TGFB1 [PMID 30165855].
TNIK is affected by (-)-epigallocatechin 3-gallate [PMID 22079256]; 17beta-estradiol [PMID 19619570, 21185374, 30165855, 31614463]; 2,3,7,8-tetrachlorodibenzodioxine [PMID 19619570, 32109520, 33387578]; Arsenic [PMID 16835338]; CGP 52608 [PMID 28238834]; Copper [PMID 20931265]; FR900359 [PMID 37730182]; N(alpha)-methyl-L-tryptophan [PMID 31054353]; Vitamin E [PMID 19244175]; aflatoxin B1 [PMID 20106945, 30157460]; all-trans-retinoic acid [PMID 33167477]; aristolochic acid A [PMID 33212167]; arsenite(3-) [PMID 23974009]; belinostat [PMID 26272509, 27188386]; benzo[a]pyrene [PMID 19770486, 20064835, 20106945]; benzo[a]pyrene diol epoxide I [PMID 20382639]; benzo[e]pyrene [PMID 30157460]; bisphenol A [PMID 27685785, 30816183, 31601247, 34947998]; cadmium atom [PMID 23369406]; chromium(6+) [PMID 30690063]; cisplatin [PMID 27392435]; cobalt dichloride [PMID 19320972]; crotonaldehyde [PMID 20471460]; diethylstilbestrol [PMID 36621641]; dorsomorphin [PMID 27188386].
TNIK is affected by entinostat [PMID 26272509, 27188386]; ethyl methanesulfonate [PMID 23649840]; formaldehyde [PMID 23649840]; fulvestrant [PMID 31601247]; hydroquinone [PMID 31256213]; mercury dibromide [PMID 26272509, 27188386]; methapyrilene [PMID 30157460]; methyl methanesulfonate [PMID 23649840]; methylmercury chloride [PMID 28001369]; nickel sulfate [PMID 22714537]; oxaliplatin [PMID 16510598]; panobinostat [PMID 26272509, 27188386]; phenylmercury acetate [PMID 26272509, 27188386]; potassium chromate [PMID 22079256, 22714537]; propanal [PMID 26079696]; raloxifene hydrochloride [PMID 19059307]; tamoxifen [PMID 19059307]; thiosemicarbazone [PMID 20931265]; trichostatin A [PMID 24935251, 26272509, 27188386, 28542535]; triclosan [PMID 30510588]; valproic acid [PMID 17963808, 19101580, 23179753, 24383497, 24935251, 25979313 and 4 more]; vorinostat [PMID 26272509, 27188386].
TNIK is in a complex with RORA.